EC 4.2.1.134: very-long-chain (3R)-3-hydroxyacyl-CoA dehydratase

Reaction catalysed:
- a very-long-chain (3R)-3-hydroxyacyl-CoA = a very-long-chain (2E)-enoyl-CoA + H2O
Comments:
- This is the third component of the elongase, a microsomal protein complex responsible for extending palmitoyl-CoA and stearoyl-CoA (and modified forms thereof) to very-long chain acyl CoAs. cf. EC 1.1.1.330, EC 1.3.1.93 and EC 2.3.1.199.
- Formerly EC 2.3.1.119 and EC 4.2.1.n2.
Class: Lyases (EC 4.-.-.-) > Carbon-oxygen lyases (EC 4.2.-.-) > Hydro-lyases (EC 4.2.1.-)
Rhea reactions: a very-long-chain (3R)-3-hydroxyacyl-CoA = a very-long-chain (2E)-enoyl-CoA + H2O (RHEA:45812)
Pathways recorded on its proteins:
- Lipid metabolism; fatty acid biosynthesis (24)

Swiss-Prot proteins (24 in 14 organisms):
- Arabidopsis thaliana (Mouse-ear cress): PAS2 (Q8VZB2)
- Bos taurus (Bovine): HACD2 (Q2KIP8), HACD3 (A7YY55), HACD4 (Q0P5C7)
- Caenorhabditis elegans: hpo-8 (O17040)
- Canis lupus familiaris (Dog) (Canis familiaris): HACD1 (Q4W1W1)
- Danio rerio (Zebrafish) (Brachydanio rerio): hacd3 (Q7SY06)
- Gallus gallus (Chicken): HACD3 (Q5ZM57)
- Homo sapiens (Human): HACD1 (B0YJ81), HACD2 (Q6Y1H2), HACD3 (Q9P035), HACD4 (Q5VWC8)
- Mus musculus (Mouse): Hacd1 (Q9QY80), Hacd2 (Q9D3B1), Hacd3 (Q8K2C9), Hacd4 (A2AKM2)
- Oryza sativa subsp. japonica (Rice): PAS2A (Q7XSZ4), PAS2B (Q5ZEJ0)
- Ovis aries (Sheep): HACD1 (Q9N1R5)
- Pongo abelii (Sumatran orangutan) (Pongo pygmaeus abelii): HACD2 (Q5RBK3), HACD3 (Q5NVQ2)
- Saccharomyces cerevisiae (strain ATCC 204508 / S288c) (Baker's yeast): PHS1 (P40857)
- Schizosaccharomyces pombe (strain 972 / ATCC 24843) (Fission yeast): SPBC19C2.15c (O14346)
- Xenopus laevis (African clawed frog): hacd4 (Q6GNB5)
